Automatic matches of the figure's words to Homo sapiens gene names (unchecked): AKT3, AKT1, TNFRSF1A, MAPK8, MAPK10, AKT2, MAPK9, TNF

Caption: Glucocorticoids (inactive) cause activation of 11β-HSD1 in adipocytes producing active glucocorticoids. Active glucocorticoid-GR signaling complex activates the JNK pathway. JNK then inhibits insulin-induced Akt phosphorylation leading to insulin resistance. JNK may also be activated by inflammatory cytokines such as Tumor necrosis factor-α. [GCs = glucocorticoids, GR = glucocorticoid receptor, IR = insulin receptor, JNK = c-Jun N-terminal kinase; site of action of various inhibitors is also shown (green text)].
Paper: 11β-Hydroxysteroid Dehydrogenase Type 1(11β-HSD1) mediates insulin resistance through JNK activation in adipocytes. Kesong Peng, et al. Sci Rep. 2016;6:37160. PMC5107914, Figure 5
Pathway figure: 11Beta-Hydroxysteroid Dehydrogenase Type 1(11Beta-HSD1) mediates insulin resistance through JNK activation in adipocytes
